# Elovl4 (Very long chain fatty acid elongase 4, Q9EQC4), Mus musculus

Lipid metabolism enzyme curated in SwissLipids (SLP:000000264). Curated reactions: 23.

- octacosanoyl-CoA + H+ + malonyl-CoA => 3-oxotriacontanoyl-CoA + CO2 + CoA [RHEA:36808]
- malonyl-CoA + H+ + hexacosanoyl-CoA => CO2 + CoA + 3-oxooctacosanyol-CoA [RHEA:36520]
- H+ + malonyl-CoA + (11Z,14Z,17Z,20Z,23Z)-hexacosapentaenoyl-CoA => CoA + CO2 + 3-oxo-(13Z,16Z,19Z,22Z,25Z)-octacosapentaenoyl-CoA [RHEA:36820]
- (13Z,16Z,19Z,22Z,25Z)-octacosapentaenoyl-CoA + H+ + malonyl-CoA => 3-oxo-(15Z,18Z,21Z,24Z,27Z)-triacontapentaenoyl-CoA + CO2 + CoA [RHEA:36844]
- (15Z,18Z,21Z,24Z,27Z)-triacontapentaenoyl-CoA + H+ + malonyl-CoA => CoA + CO2 + 3-oxo-(17Z,20Z,23Z,26Z,29Z)-dotriacontapentaenoyl-CoA [RHEA:36852]
- H+ + malonyl-CoA + (17Z,20Z,23Z,26Z,29Z)-dotriacontapentaenoyl-CoA => CoA + 3-oxo-(19Z,22Z,25Z,28Z,31Z)-tetratriacontapentaenoyl-CoA + CO2 [RHEA:36860]
- malonyl-CoA + H+ + (19Z,22Z,25Z,28Z,31Z)-tetratriacontapentaenoyl-CoA => CoA + CO2 + 3-oxo-(21Z,24Z,27Z,30Z,33Z)-hexatriacontapentaenoyl-CoA [RHEA:36872]
- malonyl-CoA + H+ + (21Z,24Z,27Z,30Z,33Z)-hexatriacontapentaenoyl-CoA => CoA + 3-oxo-(23Z,26Z,29Z,32Z,35Z)-octatriacontapentaenoyl-CoA + CO2 [RHEA:36876]
- malonyl-CoA + (11Z,14Z,17Z,20Z)-hexacosatetraenoyl-CoA + H+ => CO2 + 3-oxo-(13Z,16Z,19Z,22Z)-octacosatetraenoyl-CoA + CoA [RHEA:36908]
- malonyl-CoA + (13Z,16Z,19Z,22Z)-octacosatetraenoyl-CoA + H+ => CO2 + CoA + 3-oxo-(15Z,18Z,21Z,24Z)-triacontatetraenoyl-CoA [RHEA:36912]
- malonyl-CoA + H+ + (15Z,18Z,21Z,24Z)-triacontatetraenoyl-CoA => CO2 + 3-oxo-(17Z,20Z,23Z,26Z)-dotriacontatetraenoyl-CoA + CoA [RHEA:36916]
- malonyl-CoA + (17Z,20Z,23Z,26Z)-dotriacontatetraenoyl-CoA + H+ => CoA + CO2 + 3-oxo-(19Z,22Z,25Z,28Z)-tetratriacontatetraenoyl-CoA [RHEA:36920]
- H+ + malonyl-CoA + (19Z,22Z,25Z,28Z)-tetratriacontatetraenoyl-CoA => 3-oxo-(21Z,24Z,27Z,30Z)-hexatriacontatetraenoyl-CoA + CO2 + CoA [RHEA:36924]
- (21Z,24Z,27Z,30Z)-hexatriacontatetraenoyl-CoA + malonyl-CoA + H+ => 3-oxo-(23Z,26Z,29Z,32Z)-octatriacontatetraenoyl-CoA + CoA + CO2 [RHEA:36928]
- malonyl-CoA + (4Z,7Z,10Z,13Z,16Z,19Z)-docosahexaenoyl-CoA + H+ => CO2 + CoA + 3-oxo-(6Z,9Z,12Z,15Z,18Z,21Z)-tetracosahexaenoyl-CoA [RHEA:36944]
- malonyl-CoA + H+ + (6Z,9Z,12Z,15Z,18Z,21Z)-tetracosahexaenoyl-CoA => CO2 + 3-oxo-(8Z,11Z,14Z,17Z,20Z,23Z)-hexacosahexaenoyl-CoA + CoA [RHEA:36948]
- H+ + malonyl-CoA + (8Z,11Z,14Z,17Z,20Z,23Z)-hexacosahexaenoyl-CoA => CoA + 3-oxo-(10Z,13Z,16Z,19Z,22Z,25Z)-octacosahexaenoyl-CoA + CO2 [RHEA:36964]
- (10Z,13Z,16Z,19Z,22Z,25Z)-octacosahexaenoyl-CoA + malonyl-CoA + H+ => CoA + CO2 + 3-oxo-(12Z,15Z,18Z,21Z,24Z,27Z)-triacontahexaenoyl-CoA [RHEA:36968]
- malonyl-CoA + (12Z,15Z,18Z,21Z,24Z,27Z)-triacontahexaenoyl-CoA + H+ => CO2 + 3-oxo-(14Z,17Z,20Z,23Z,26Z,29Z)-dotriacontahexaenoyl-CoA + CoA [RHEA:36980]
- (14Z,17Z,20Z,23Z,26Z,29Z)-dotriacontahexaenoyl-CoA + malonyl-CoA + H+ => 3-oxo-(16Z,19Z,22Z,25Z,28Z,31Z)-tetratriacontahexaenoyl-CoA + CO2 + CoA [RHEA:36984]
- (16Z,19Z,22Z,25Z,28Z,31Z)-tetratriacontahexaenoyl-CoA + malonyl-CoA + H+ => CO2 + 3-oxo-(18Z,21Z,24Z,27Z,30Z,33Z)-hexatriacontahexaenoyl-CoA + CoA [RHEA:36996]
- H+ + malonyl-CoA + (9Z,12Z,15Z,18Z,21Z)-tetracosapentaenoyl-CoA => CoA + CO2 + 3-oxo-(11Z,14Z,17Z,20Z,23Z)-hexacosapentaenoyl-CoA [RHEA:37244]
- malonyl-CoA + triacontanoyl-CoA + H+ => CoA + 3-oxo-dotriacontanoyl-CoA + CO2 [RHEA:43853]